Reaction: {[PE-Man-],[PE-]Man},{PE-}Man-GlcN-acylPI (MNXM163609) + Dolichyl phosphate D mannose (MNXM733603) = Mannosyl-3-(phosphoethanolaminyl-mannosyl)-glucosaminyl-acylphosphatidylinositol (M4A) (MNXM163845) + Dolichol phosphate (MNXM51499)
Not balanced or not checked.
Compounds:
- {[PE-Man-],[PE-]Man},{PE-}Man-GlcN-acylPI (MNXM163609; biggM:gpi_cho)
- Dolichyl phosphate D mannose (MNXM733603; biggM:dolmanp)
- Mannosyl-3-(phosphoethanolaminyl-mannosyl)-glucosaminyl-acylphosphatidylinositol (M4A) (MNXM163845; biggM:m_em_3gacpail)
- Dolichol phosphate (MNXM51499; hmdb:HMDB0006353), C15H29O4P, charge 0, SMILES CC(C)=CCC/C(C)=C/CCC(C)CCOP(=O)(O)O

The same reaction in each source database:
- BiGG: Dolichol phosphate C15H27O4P + H+ + Mannosyl-3-(phosphoethanolaminyl-mannosyl)-glucosaminyl-acylphosphatidylinositol (M4A) = Dolichyl phosphate D mannose C21H38O9P + {[PE-Man-],[PE-]Man},{PE-}Man-GlcN-acylPI

Names: H8 mannosyltransferase, endoplasmic reticulum

Source identifiers: BiGG H8MTer
MetaNetX MNXR100536
